Hepta-oxo-hexadecanoyl-ACPs (cpd27246) in ModelSEED biochemistry

formula C30H42N3O16PR2S, charge 0; SMILES *[NH2+][C@@H](COP(=O)([O-])OCC(C)(C)[C@@H](O)C(=O)NCCC(=O)NCCSC(=O)CC(=O)CC(=O)CC(=O)CC(=O)CC(=O)CC(=O)CC(C)=O)C(*)=O

Synonyms: a 3,5,7,9,11,13,15-hepta-oxo-hexadecanoyl-[PKS-acp]; octaketide

MetaCyc Hepta-oxo-hexadecanoyl-ACPs

Formed in:
- 8 H+ + 8 Malonyl-CoA + Polyketide-ACP-Proteins <=> 8 CoA + 8 CO2 + Hepta-oxo-hexadecanoyl-ACPs (rxn26489, EC 2.3.1.-)
- NADP + Actinorhodin-Intermediate-2 <=> NADPH + H+ + Hepta-oxo-hexadecanoyl-ACPs (rxn40813)
Consumed in:
- Hepta-oxo-hexadecanoyl-ACPs <=> H+ + Actinorhodin-Intermediate-1 (rxn26490, EC 2.3.1.-)